Pathway figure: Protein–protein interaction networks.Notes: Upexpression genes were analyzed and constructed a network
Paper: KIF15 promotes bladder cancer proliferation via the MEK–ERK signaling pathway. Hongda Zhao, et al. Cancer Manag Res. 2019;11:1857-1868. PMC6396666, F3
Possible Homo sapiens genes, matched automatically to the figure's text: SPAG5, NCAPG2, STIL, BLM, MYLK, PRKACB, RCC1, AURKB, CCT3, KIF15, ZWINT, CDC20, MCM5, ASPM, UBE2C, CDC25C, FBXL7, PTTG1, GINS2, TACC3, ECT2, HELLS, IGF1, POLQ, CCNB1, FGF2, CDC7, HPGDS, POLE2, FOS, MCM2, CHAF1A, TAC3

Caption: Protein–protein interaction networks.Notes: Upexpression genes were analyzed and constructed a network. Red nodes: first-level hub genes; orange nodes: second-level hub genes; yellow nodes: third-level hub genes.
